MNXR183267: reaction in the MetaNetX namespace

Reaction: UDP + (Glc)1(LFuc)1(Ser/Thr)1 = UDP-alpha-D-glucose + (LFuc)1(Ser/Thr)1
Not balanced or not checked.
Compounds:
- UDP (MNXM1102128; chebi:58223), C9H11N2O12P2, charge -3, SMILES O=C1C=CN([C@@H]2O[C@H](COP(=O)([O-])OP(=O)([O-])[O-])[C@@H](O)[C@H]2O)C(=O)N1
- (Glc)1(LFuc)1(Ser/Thr)1 (MNXM174042; seedM:cpd21708)
- UDP-alpha-D-glucose (MNXM1364019; chebi:58885), C15H22N2O17P2, charge -2, SMILES O=C1C=CN([C@@H]2O[C@H](COP(=O)([O-])OP(=O)([O-])O[C@H]3O[C@H](CO)[C@@H](O)[C@H](O)[C@H]3O)[C@@H](O)[C@H]2O)C(=O)N1
- (LFuc)1(Ser/Thr)1 (MNXM174096; seedM:cpd21738)

The same reaction in each source database:
- ModelSEED rxn39947: UDP-glucose + (LFuc)1(Ser/Thr)1 = UDP + (Glc)1(LFuc)1(Ser/Thr)1
